Candidate Homo sapiens genes, from OCR of the figure and alias matching: SHH, PTCH1, SMO, SUFU, GLI3, GLI2, KIF7
Candidate Mus musculus genes, from OCR of the figure and alias matching: Shh, Ptch1, Smo, Sufu, Gli3, Gli1, Gli2, Kif7

Caption: The diagrammatic representation of human hedgehog signaling pathway.
Paper: Hedgehog Signaling: An Achilles’ Heel in Cancer. Madiha Niyaz, et al. Transl Oncol. 2019 Oct;12(10):1334-1344. PMC6664200, F1
Pathway figure: Diagrammatic representation of human hedgehog signaling pathway
